CER5, ABC transporter G family member 12 (Arabidopsis thaliana)

Lipid-related gene in the LIPID MAPS Proteome Database (LMP009746). Gene ID 841575. UniProt Q9C8K2.

Synonyms: ABC TRANSPORTER FROM THE ABCG SUBFAMILY 12; ABCG12; ARABIDOPSIS THALIANA WHITE-BROWN COMPLEX 12; ATWBC12; CER5; D3; ECERIFERUM 5; F5D21.6; F5D21_6; WBC12; WHITE-BROWN COMPLEX 12
Summary: Encodes an ABC transporter involved in cuticular wax biosynthesis. Lines carrying recessive mutations in this locus have weakly glaucous stem surface, and relative elevated secondary alcohols and ketones.
Disruption Phenotype: Abnormal cuticle and unusual lipidic cytoplasmatic inclusions in epidermal cells,. {ECO:0000269 PubMed:17951461}.
Function: Involved in the secretion of cuticular wax from epidermal cells to the cuticle. {ECO:0000269 PubMed:11336252, ECO:0000269 PubMed:15499022, ECO:0000269 PubMed:17951461}.
Induction: By NaCl and abscisic acid (ABA). {ECO:0000269 PubMed:17951461}.
Similarity: Belongs to the ABC transporter superfamily. ABCG family. Eye pigment precursor importer (TC 3.A.1.204) subfamily. {ECO:0000305}.
Similarity: Contains 1 ABC transmembrane type-2 domain. {ECO:0000305}.
Similarity: Contains 1 ABC transporter domain. {ECO:0000255 PROSITE-ProRule:PRU00434}.
Subcellular Location: Cell membrane {ECO:0000269 PubMed:15499022}; Multi-pass membrane protein {ECO:0000269 PubMed:15499022}.
Tissue Specificity: Exclusively and constitutively expressed in epidermal cells. {ECO:0000269 PubMed:15499022}.
Reactome pathways: ABCA transporters in lipid homeostasis; ABC-family proteins mediated transport; Lipid digestion, mobilization, and transport; Trafficking of dietary sterols
GO function: ATPase activity (IEA); ATP binding (IEA)
GO process: lipid transport (IEA); response to abscisic acid (IDA); response to salt stress (IDA); wax biosynthetic process (IMP)
GO component: integral component of membrane (IEA); plasma membrane (IEA)
Domains: AAA+ ATPase domain; ABC transporter, conserved site; ABC-2 type transporter; ABC_transporter-like; P-loop containing nucleoside triphosphate hydrolase